acinetoferrin biosynthesis

Organisms with evidence: Acinetobacter haemolyticus, Acinetobacter baumannii AYE, Sinorhizobium meliloti 1021
Source: MetaCyc
The source copy stores no step order; order and directions below are inferred from shared metabolites.

Identifier: PWY-7989
Pathway class: Siderophore and Metallophore Biosynthesis
Expected taxonomic range: Bacteria

Reaction steps:
1. propane-1,3-diamine + oxygen + NADPH => N-(3-aminopropyl)hydroxylamine + H2O + NADP+ (EC 1.14.13.M65; RXN-682)
   enzyme: 1,3-diaminopropane N-monooxygenase [Acinetobacter haemolyticus], encoded by acbB (I0IVM8)
   enzyme: 1,3-diaminopropane N-monooxygenase [Acinetobacter baumannii AYE], encoded by bfnB (B0VDT7)
   enzyme: 1,3-diaminopropane N-monooxygenase [Sinorhizobium meliloti], encoded by rhbE (RA1262)
2. N-(3-aminopropyl)hydroxylamine + (2E)-oct-2-enoyl-CoA => N3-oct-2-enoyl-N3-hydroxy-1,3-diaminopropane + coenzyme A (EC 2.3.1.-; RXN-19515)
   enzyme: N-(3-aminopropyl)hydroxylamine N-oct-2-enoyltransferase [Acinetobacter haemolyticus], encoded by acbD (I0IVN0)
3. N3-oct-2-enoyl-N3-hydroxy-1,3-diaminopropane + citrate + ATP => N1-citryl-N3-oct-2-enoyl-N3-hydroxy-1,3-diaminopropane + AMP + diphosphate + H+ (EC 6.3.2.-; RXN-19516)
   enzyme: N3-acyl-N3-hydroxy-1,3-diaminopropane--citrate ligase [Acinetobacter haemolyticus], encoded by acbA (I0IVM7)
4. N3-oct-2-enoyl-N3-hydroxy-1,3-diaminopropane + N1-citryl-N3-oct-2-enoyl-N3-hydroxy-1,3-diaminopropane + ATP => acinetoferrin + AMP + diphosphate + H+ (EC 6.3.2.-; RXN-19517)
   enzyme: N3-oct-2-enoyl-N3-hydroxy-1,3-diaminopropane--N1-citryl-N3-acyl-N3-hydroxy-1,3-diaminopropane ligase [Acinetobacter haemolyticus], encoded by acbC (I0IVM9)
   follows step 2

Genes (6): acbB, bfnB, rhbE, acbD, acbA, acbC
